Ywhag (MGI:MGI:108109)
GO-CAM causal activity model. Organism: Mus musculus.

Annotated activities:
- Ywhag acts causally upstream of or within protein targeting [direct assay: PMID 12446771]
- Ywhag has protein domain specific binding [direct assay: PMID 12446771]